PI3K/AKT pathway and hormone therapy resistance
Activation of PI3K/AKT/mTOR Pathway Causes Drug Resistance in Breast Cancer. Chao Dong, et al. Front Pharmacol. 2021;12:628690. PMC8005514, FIGURE 2

PI3K/AKT pathway and hormone therapy resistance. The interaction between ER signaling and the RTK pathway is considered a major mechanism of resistance to hormone therapy. Upregulation of both the PI3K/AKT/mTOR and RAS/RAF/MAPK pathways activates the ERα-independent pathway in the absence of estrogen though extranuclear ER signaling, thus causing estrogen-regulated gene activation that ultimately promotes cancer cell survival and leads to hormone therapy resistance.
